Reactions of EC class 1.14.14 outside named pathways (BKMS-react) (part 3 of 5)

-  (EC 1.14.14): Esculetin + NADPH + Oxygen + H+ <=> 6,7,8-Trihydroxycoumarin + NADP+ + H2O
   note: natural substrates
   ids: 
- isoleucine N-monooxygenase (EC 1.14.14.39): L-isoleucine + dioxygen + reduced [NADPH-hemoprotein reductase] = (1E,2S)-2-methylbutanal oxime + oxidized [NADPH-hemoprotein reductase] + CO2 + H2O
   note: natural substrates, generic, protein
   ids: MetaCyc 1.14.13.117-RXN
- valine N-monooxygenase (EC 1.14.14.38): L-valine + dioxygen + reduced [NADPH-hemoprotein reductase] = (E)-2-methylpropanal-oxime + oxidized [NADPH-hemoprotein reductase] + CO2 + H2O
   note: natural substrates, generic, protein
   ids: MetaCyc 1.14.13.118-RXN
- quinine 3-monooxygenase (EC 1.14.14.55): quinine + dioxygen + reduced [NADPH-hemoprotein reductase] = 3-hydroxyquinine + H2O + oxidized [NADPH-hemoprotein reductase]
   note: natural substrates, generic, protein
   ids: MetaCyc 1.14.13.67-RXN
- 4-hydroxyphenylacetaldehyde oxime monooxygenase (EC 1.14.14.37): (E)-(4-hydroxyphenyl)acetaldehyde oxime + reduced [NADPH-hemoprotein reductase] + dioxygen = (S)-4-hydroxymandelonitrile + oxidized [NADPH-hemoprotein reductase] + H2O
   note: natural substrates, generic, protein
   ids: MetaCyc 1.14.13.68-RXN
- 7-deoxyloganate 7-hydroxylase (EC 1.14.14.85): 7-deoxyloganin + dioxygen + reduced [NADPH-hemoprotein reductase] = loganin + H2O + oxidized [NADPH-hemoprotein reductase]
   note: natural substrates, generic, protein
   ids: MetaCyc 1.14.13.74-RXN
- lithocholate 6beta-hydroxylase (EC 1.14.14.138): lithocholate + reduced [NADPH-hemoprotein reductase] + dioxygen = 6-beta-hydroxylithocholate + oxidized [NADPH-hemoprotein reductase] + H2O
   note: natural substrates, generic, protein
   ids: MetaCyc 1.14.13.94-RXN
- 5beta-cholestane-3alpha,7alpha-diol 12alpha-hydroxylase (EC 1.14.14.139): 5beta-cholestane-3alpha,7alpha-diol + reduced [NADPH-hemoprotein reductase] + dioxygen = 5beta-cholestane-3alpha,7alpha,12alpha-triol + oxidized [NADPH-hemoprotein reductase] + H2O
   note: natural substrates, generic, protein
   ids: MetaCyc 1.14.13.96-RXN
- cholesterol 24-hydroxylase (EC 1.14.14.25): cholesterol + reduced [NADPH-hemoprotein reductase] + dioxygen = (24S)-24-hydroxycholesterol + oxidized [NADPH-hemoprotein reductase] + H2O
   note: natural substrates, generic, protein
   ids: MetaCyc 1.14.13.98-RXN
- 24-hydroxycholesterol 7alpha-hydroxylase (EC 1.14.14.26): (24S)-24-hydroxycholesterol + reduced [NADPH-hemoprotein reductase] + dioxygen = (24S)-cholest-5-ene-3beta,7alpha,24-triol + oxidized [NADPH-hemoprotein reductase] + H2O
   note: natural substrates, generic, protein
   ids: MetaCyc 1.14.13.99-RXN
- 17alpha-hydroxyprogesterone deacetylase (EC 1.14.14.32): 17-alpha-hydroxyprogesterone + reduced [NADPH-hemoprotein reductase] + dioxygen = androstenedione + acetate + oxidized [NADPH-hemoprotein reductase] + H2O + H+
   note: natural substrates, generic, protein
   ids: MetaCyc 4.1.2.30-RXN
- benzoate 4-monooxygenase (EC 1.14.14.92): benzoate + dioxygen + reduced [NADPH-hemoprotein reductase] = 4-hydroxybenzoate + H2O + oxidized [NADPH-hemoprotein reductase]
   note: natural substrates, generic, protein
   ids: MetaCyc BENZOATE-4-MONOOXYGENASE-RXN
- flavonoid 3'-monooxygenase (EC 1.14.14.82): flavonoid + dioxygen + reduced [NADPH-hemoprotein reductase] = 3'-hydroxy-flavonoid + H2O + oxidized [NADPH-hemoprotein reductase]
   note: natural substrates, generic, protein
   ids: MetaCyc FLAVONOID-3-MONOOXYGENASE-RXN
-  (EC 1.14.14): benzoate + reduced [NADPH-hemoprotein reductase] + dioxygen = salicylate + oxidized [NADPH-hemoprotein reductase] + H2O
   note: natural substrates, generic, protein
   ids: MetaCyc RXN-11271
-  (EC 1.14.14.M34): decanoate + reduced [NADPH-hemoprotein reductase] + dioxygen = 10-hydroxydecanoate + oxidized [NADPH-hemoprotein reductase] + H2O
   note: natural substrates, generic, protein
   ids: MetaCyc RXN-11325
-  (EC 1.14.14.M34): laurate + reduced [NADPH-hemoprotein reductase] + dioxygen = 12-hydroxylaurate + oxidized [NADPH-hemoprotein reductase] + H2O
   note: natural substrates, generic, protein
   ids: MetaCyc RXN-11336
-  (EC 1.14.14): laurate + reduced [NADPH-hemoprotein reductase] + dioxygen = 11-hydroxydodecanoate + oxidized [NADPH-hemoprotein reductase] + H2O
   note: natural substrates, generic, protein
   ids: MetaCyc RXN-11340
-  (EC 1.14.14): coniferyl alcohol + reduced [NADPH-hemoprotein reductase] + dioxygen = 5-hydroxy-coniferyl-alcohol + H2O + oxidized [NADPH-hemoprotein reductase]
   note: natural substrates, generic, protein
   ids: MetaCyc RXN-1144
- 22alpha-hydroxysteroid 23-monooxygenase (EC 1.14.14.147): (22S)-22-hydroxycampesterol + reduced [NADPH-hemoprotein reductase] + dioxygen = (22R,23R)-22,23-dihydroxycampesterol + oxidized [NADPH-hemoprotein reductase] + H2O
   note: natural substrates, generic, protein
   ids: MetaCyc RXN-11529
- isoflavone 2'-hydroxylase (EC 1.14.14.90): isoflavone + reduced [NADPH-hemoprotein reductase] + H+ + dioxygen = 2'-hydroxyisoflavone + oxidized [NADPH-hemoprotein reductase] + H2O
   note: natural substrates, generic, protein
   ids: MetaCyc RXN-11846
- 5-epiaristolochene 1,3-dihydroxylase (EC 1.14.14.149): (+)-5-epi-aristolochene + reduced [NADPH-hemoprotein reductase] + dioxygen = capsidiol + oxidized [NADPH-hemoprotein reductase] + H2O
   note: A heme-thiolate protein (P-450). Kinetic studies suggest that |FRAME: CPD-4663| is mainly formed first followed by hydroxylation at C-3. However the reverse order via |FRAME: CPD-4662| does occur.; natural substrates, generic, protein
   ids: MetaCyc RXN-11908
- carotenoid epsilon hydroxylase (EC 1.14.14.158): alpha-carotene + dioxygen + reduced [NADPH-hemoprotein reductase] = alpha-cryptoxanthin + oxidized [NADPH-hemoprotein reductase] + H2O
   note: natural substrates, generic, protein
   ids: MetaCyc RXN-12226
- phenylacetate 2-hydroxylase (EC 1.14.14.54): phenylacetate + reduced [NADPH-hemoprotein reductase] + dioxygen = (2-hydroxyphenyl)acetate + oxidized [NADPH-hemoprotein reductase] + H2O
   note: natural substrates, generic, protein
   ids: MetaCyc RXN-12489
- beta-amyrin 11-oxidase (EC 1.14.14.152): beta-amyrin + dioxygen + reduced [NADPH-hemoprotein reductase] = 11-oxo-beta-amyrin + H2O + oxidized [NADPH-hemoprotein reductase]
   note: natural substrates, generic, protein
   ids: MetaCyc RXN-12680
- abieta-7,13-dien-18-ol hydroxylase (EC 1.14.14.145): abieta-7,13-dien-18-ol + reduced [NADPH-hemoprotein reductase] + dioxygen = abieta-7,13-diene-18-oate + oxidized [NADPH-hemoprotein reductase] + H2O + H+
   note: natural substrates, generic, protein
   ids: MetaCyc RXN-12799
- 9beta-pimara-7,15-diene oxidase (EC 1.14.14.111): (-)-9beta-pimara-7,15-diene + dioxygen + reduced [NADPH-hemoprotein reductase] = (-)-9beta-pimara-7,15-dien-19-oate + oxidized [NADPH-hemoprotein reductase] + H2O + H+
   note: natural substrates, generic, protein
   ids: MetaCyc RXN-12883
- linalool 8-monooxygenase (EC 1.14.14.84): (RS)-linalool + reduced [NADPH-hemoprotein reductase] + dioxygen = (6E)-8-oxolinalool + oxidized [NADPH-hemoprotein reductase] + H2O
   note: natural substrates, generic, protein
   ids: MetaCyc RXN-12967
- tyrosine N-monooxygenase (EC 1.14.14.36): L-tyrosine + dioxygen + reduced [NADPH-hemoprotein reductase] = (E)-(4-hydroxyphenyl)acetaldehyde oxime + oxidized [NADPH-hemoprotein reductase] + CO2 + H2O
   note: natural substrates, generic, protein
   ids: MetaCyc RXN-13187
- ent-kaurenoic acid monooxygenase (EC 1.14.14.107): ent-kaur-16-en-19-oate + dioxygen + reduced [NADPH-hemoprotein reductase] = gibberellin A12 + H2O + oxidized [NADPH-hemoprotein reductase] + H+
   note: natural substrates, generic, protein
   ids: MetaCyc RXN-13189
- ent-kaurene monooxygenase (EC 1.14.14.86): ent-kaurene + dioxygen + reduced [NADPH-hemoprotein reductase] = ent-kaur-16-en-19-oate + H2O + oxidized [NADPH-hemoprotein reductase] + H+
   note: natural substrates, generic, protein
   ids: MetaCyc RXN-13190
- flavanoid 3',5'-hydroxylase (EC 1.14.14.81): flavanone + dioxygen + reduced [NADPH-hemoprotein reductase] = 3,5'-dihydroxy isoflavanone + H2O + oxidized [NADPH-hemoprotein reductase]
   note: natural substrates, generic, protein
   ids: MetaCyc RXN-13192
- cholesterol 7alpha-monooxygenase (EC 1.14.14.23): 7-dehydrocholesterol + reduced [NADPH-hemoprotein reductase] + dioxygen = 7-ketocholesterol + oxidized [NADPH-hemoprotein reductase] + H2O
   note: natural substrates, generic, protein
   ids: MetaCyc RXN-13220
- premnaspirodiene oxygenase (EC 1.14.14.151): (-)-vetispiradiene + reduced [NADPH-hemoprotein reductase] + dioxygen = solavetivone + oxidized [NADPH-hemoprotein reductase] + H2O
   note: natural substrates, generic, protein
   ids: MetaCyc RXN-13397
- amorpha-4,11-diene 12-monooxygenase (EC 1.14.14.114): (+)-amorpha-4,11-diene + dioxygen + reduced [NADPH-hemoprotein reductase] = artemisinate + oxidized [NADPH-hemoprotein reductase] + H2O + H+
   note: natural substrates, generic, protein
   ids: MetaCyc RXN-13432
- 11-oxo-beta-amyrin 30-oxidase (EC 1.14.14.115): 11-oxo-beta-amyrin + reduced [NADPH-hemoprotein reductase] + dioxygen = glycyrrhetinate + oxidized [NADPH-hemoprotein reductase] + H2O + H+
   note: natural substrates, generic, protein
   ids: MetaCyc RXN-13506
- beta-amyrin 28-monooxygenase (EC 1.14.14.126): lupeol + reduced [NADPH-hemoprotein reductase] + dioxygen = betulinate + oxidized [NADPH-hemoprotein reductase] + H2O + H+
   note: natural substrates, generic, protein
   ids: MetaCyc RXN-13507
- beta-amyrin 28-monooxygenase (EC 1.14.14.126): alpha-amyrin + reduced [NADPH-hemoprotein reductase] + dioxygen = ursolate + oxidized [NADPH-hemoprotein reductase] + H2O + H+
   note: natural substrates, generic, protein
   ids: MetaCyc RXN-13508
- flavanoid 3',5'-hydroxylase (EC 1.14.14.81): (2S)-naringenin + dioxygen + reduced [NADPH-hemoprotein reductase] = (2S)-dihydrotricetin + H2O + oxidized [NADPH-hemoprotein reductase] + H+
   note: The 3',5'-dihydroxyflavanone is formed via the 3'-hydroxyflavanone.  In |FRAME: TAX-4102| the enzyme acts on naringenin, eriodictyol, dihydroquercetin (taxifolin) and dihydrokaempferol (aromadendrin).  The enzyme catalyzes the hydroxylation of 5,7,4'-trihydroxyflavanone (naringenin) at either the 3' position to form eriodictyol or at both the 3' and 5' positions to form 5,7,3',4',5'-pentahydroxyflavanone (dihydrotricetin).  The enzyme also catalyzes the hydroxylation of 3,5,7,3',4'-pentahydroxyflavanone (taxifolin) at the 5' position, forming ampelopsin.  NADH is not a good substitute for NADPH.; natural substrates, generic, protein
   ids: MetaCyc RXN-13717
- sterol 14alpha-demethylase (EC 1.14.14.154): 14alpha-methylsteroid + dioxygen + reduced [NADPH-hemoprotein reductase] = Delta14steroid + formate + H2O + oxidized [NADPH-hemoprotein reductase] + H+
   note: natural substrates, generic, protein
   ids: MetaCyc RXN-13961
- tryptophan N-monooxygenase (EC 1.14.14.156): L-tryptophan + reduced [NADPH-hemoprotein reductase] + dioxygen = (E)-(indol-3-yl)acetaldehyde oxime + oxidized [NADPH-hemoprotein reductase] + H2O + CO2
   note: natural substrates, generic, protein
   ids: MetaCyc RXN-1402
- (E)-2-methylbutanal oxime monooxygenase (EC 1.14.14.41): (1E,2S)-2-methylbutanal oxime + reduced [NADPH-hemoprotein reductase] + dioxygen = 2-hydroxy-2-methylbutanenitrile + oxidized [NADPH-hemoprotein reductase] + H2O
   note: natural substrates, generic, protein
   ids: MetaCyc RXN-14132
- aromatase (EC 1.14.14.14): testosterone + reduced [NADPH-hemoprotein reductase] + dioxygen = 17beta-estradiol + oxidized [NADPH-hemoprotein reductase] + H2O + formate + H+
   note: natural substrates, generic, protein
   ids: MetaCyc RXN-14744
- aromatase (EC 1.14.14.14): androstenedione + reduced [NADPH-hemoprotein reductase] + dioxygen = estrone + oxidized [NADPH-hemoprotein reductase] + H2O + formate + H+
   note: natural substrates, generic, protein
   ids: MetaCyc RXN-14746
-  (EC 1.14.14): (2S)-sakuranetin + dioxygen + reduced [NADPH-hemoprotein reductase] = carthamidin-7-methyl ether + H2O + oxidized [NADPH-hemoprotein reductase]
   note: natural substrates, generic, protein
   ids: MetaCyc RXN-14754
-  (EC 1.14.14): 4-tyrosol + dioxygen + FADH2 = 3-hydroxytyrosol + H2O + FAD + H+
   note: natural substrates
   ids: MetaCyc RXN-14989
-  (EC 1.14.14): (S)-beta-tyrosyl-[SgcC2] + chloride + dioxygen + FADH2 = (S)-3-chloro-beta-tyrosyl-[SgcC2] + H2O + FAD
   note: natural substrates
   ids: MetaCyc RXN-15397
-  (EC 1.14.14): 3-methylphenol + reduced [NADPH-hemoprotein reductase] + dioxygen = toluquinol + oxidized [NADPH-hemoprotein reductase] + H2O
   note: natural substrates, generic, protein
   ids: MetaCyc RXN-15472
- dihydromonacolin L hydroxylase (EC 1.14.14.124): dihydromonacolin L acid + dioxygen + reduced [NADPH-hemoprotein reductase] = monacolin L acid + oxidized [NADPH-hemoprotein reductase] + H2O
   note: natural substrates, generic, protein
   ids: MetaCyc RXN-15673
- docosahexaenoic acid omega-hydroxylase (EC 1.14.14.79): (4Z,7Z,10Z,13Z,16Z,19Z)-docosahexaenoate + reduced [NADPH-hemoprotein reductase] + dioxygen = 22-HDoHE + oxidized [NADPH-hemoprotein reductase] + H2O
   note: natural substrates, generic, protein
   ids: MetaCyc RXN-15675
- unspecific monooxygenase (EC 1.14.14.1): hydroxyacetone + dioxygen + reduced [NADPH-hemoprotein reductase] = methylglyoxal + H2O + oxidized [NADPH-hemoprotein reductase]
   note: natural substrates, generic, protein
   ids: MetaCyc RXN-17627
-  (EC 1.14.14): indole + dioxygen + reduced [NADPH-hemoprotein reductase] = indoxyl + H2O + oxidized [NADPH-hemoprotein reductase]
   note: natural substrates, generic, protein
   ids: MetaCyc RXN-17628
- phenylacetaldehyde oxime monooxygenase (EC 1.14.14.44): (E)-phenylacetaldehyde oxime + dioxygen + reduced [NADPH-hemoprotein reductase] = (R)-mandelonitrile + H2O + oxidized [NADPH-hemoprotein reductase]
   note: natural substrates, generic, protein
   ids: MetaCyc RXN-18096
- (E)-2-methylbutanal oxime monooxygenase (EC 1.14.14.41): (E)-2-methylpropanal-oxime + reduced [NADPH-hemoprotein reductase] + dioxygen = 2-hydroxy-2-methylpropanenitrile + oxidized [NADPH-hemoprotein reductase] + H2O
   note: natural substrates, generic, protein
   ids: MetaCyc RXN-18099
-  (EC 1.14.14): (E)-(4-hydroxyphenyl)acetaldehyde oxime + dioxygen + reduced [NADPH-hemoprotein reductase] = (R)-4-hydroxymandelonitrile + oxidized [NADPH-hemoprotein reductase] + H2O
   note: natural substrates, generic, protein
   ids: MetaCyc RXN-18101
-  (EC 1.14.14): medermycin + dioxygen + FMNH2 = mederrhodin A + H2O + FMN + H+
   note: ActVI-ORF1 catalyzes the reduction of |FRAME: CPD1A0-6104| at C-3 via two active amino acids, Glu141 and His129, and NAD(P)H to yield a secondary alcohol |CITS: [7929165]||CITS: [10091691]||CITS: [10805574]||CITS: [15498668]|. It was also discovered that the likely substrate for ActVI-ORF1 is the β-keto acid form of the bicyclic intermediate, thus indicating that the ACP is released prior to this reaction |CITS: [15645472]|.; natural substrates
   ids: MetaCyc RXN-18117
- aromatic aldoxime N-monooxygenase (EC 1.14.14.45): (E)-(indol-3-yl)acetaldehyde oxime + dioxygen + reduced [NADPH-hemoprotein reductase] + glutathione = (Z)-1-(glutathion-S-yl)-N-hydroxy-2-(1H-indol-3-yl)ethan-1-imine + H2O + oxidized [NADPH-hemoprotein reductase]
   note: natural substrates, generic, protein
   ids: MetaCyc RXN-18158
- aromatic aldoxime N-monooxygenase (EC 1.14.14.45): (E)-phenylacetaldehyde oxime + dioxygen + reduced [NADPH-hemoprotein reductase] + glutathione = (Z)-1-(glutathion-S-yl)-N-hydroxy-2-phenylethan-1-imine + oxidized [NADPH-hemoprotein reductase] + H2O
   note: natural substrates, generic, protein
   ids: MetaCyc RXN-18159
- (methylsulfanyl)alkanaldoxime N-monooxygenase (EC 1.14.14.43): (E)-7-(methyltsulfanyl)heptanal oxime + dioxygen + reduced [NADPH-hemoprotein reductase] + glutathione = (Z)-1-(glutathion-S-yl)-N-hydroxy-omega-(methylsulfanyl)heptan-1-imine + H2O + oxidized [NADPH-hemoprotein reductase]
   note: natural substrates, generic, protein
   ids: MetaCyc RXN-18160
- (methylsulfanyl)alkanaldoxime N-monooxygenase (EC 1.14.14.43): (E)-4-(methylsulfanyl)butanal oxime + dioxygen + reduced [NADPH-hemoprotein reductase] + glutathione = (Z)-1-(glutathion-S-yl)-N-hydroxy-omega-(methylsulfanyl)butan-1-imine + H2O + oxidized [NADPH-hemoprotein reductase]
   note: natural substrates, generic, protein
   ids: MetaCyc RXN-18161
- (methylsulfanyl)alkanaldoxime N-monooxygenase (EC 1.14.14.43): (E)-9-(methylsulfanyl)nonanal oxime + dioxygen + reduced [NADPH-hemoprotein reductase] + glutathione = (Z)-1-(glutathion-S-yl)-N-hydroxy-omega-(methylsulfanyl)nonan-1-imine + oxidized [NADPH-hemoprotein reductase] + H2O
   note: natural substrates, generic, protein
   ids: MetaCyc RXN-18162
- (methylsulfanyl)alkanaldoxime N-monooxygenase (EC 1.14.14.43): (E)-8-(methylsulfanyl)octanal oxime + dioxygen + reduced [NADPH-hemoprotein reductase] + glutathione = (Z)-1-(glutathion-S-yl)-N-hydroxy-omega-(methylsulfanyl)octan-1-imine + H2O + oxidized [NADPH-hemoprotein reductase]
   note: natural substrates, generic, protein
   ids: MetaCyc RXN-18163
- (methylsulfanyl)alkanaldoxime N-monooxygenase (EC 1.14.14.43): (E)-6-(methylsulfanyl)hexanal oxime + dioxygen + reduced [NADPH-hemoprotein reductase] + glutathione = (Z)-1-(glutathion-S-yl)-N-hydroxy-omega-(methylsulfanyl)hexan-1-imine + H2O + oxidized [NADPH-hemoprotein reductase]
   note: natural substrates, generic, protein
   ids: MetaCyc RXN-18164
- (methylsulfanyl)alkanaldoxime N-monooxygenase (EC 1.14.14.43): (E)-5-(methylsulfanyl)pentanal oxime + dioxygen + reduced [NADPH-hemoprotein reductase] + glutathione = (Z)-1-(glutathion-S-yl)-N-hydroxy-omega-(methylsulfanyl)pentan-1-imine + oxidized [NADPH-hemoprotein reductase] + H2O
   note: natural substrates, generic, protein
   ids: MetaCyc RXN-18165
- (methylsulfanyl)alkanaldoxime N-monooxygenase (EC 1.14.14.43): (E)-omega-(methylsulfanyl)alkanal oxime + dioxygen + reduced [NADPH-hemoprotein reductase] + glutathione = (Z)-1-(glutathion-S-yl)-N-hydroxy-omega-(methylsulfanyl)alkan-1-imine + H2O + oxidized [NADPH-hemoprotein reductase]
   note: natural substrates, generic, protein
   ids: MetaCyc RXN-18171
- homomethionine N-monooxygenase (EC 1.14.14.42): L-polyhomomethionine + dioxygen + reduced [NADPH-hemoprotein reductase] = (E)-omega-(methylsulfanyl)alkanal oxime + H2O + CO2 + oxidized [NADPH-hemoprotein reductase]
   note: natural substrates, generic, polymer, protein
   ids: MetaCyc RXN-18175
- jasmonoyl-L-amino acid 12-hydroxylase (EC 1.14.14.48): (+)-7-epi-jasmonoyl-L-phenylalanine + reduced [NADPH-hemoprotein reductase] + dioxygen = (+)-7-epi-12-hydroxyjasmonoyl-L-phenylalanine + oxidized [NADPH-hemoprotein reductase] + H2O
   note: natural substrates, generic, protein
   ids: MetaCyc RXN-18483
- 12-hydroxyjasmonoyl-L-amino acid 12-hydroxylase (EC 1.14.14.49): (+)-7-epi-12-hydroxyjasmonoyl-L-isoleucine + reduced [NADPH-hemoprotein reductase] + dioxygen = (+)-7-epi-12-hydroxy-12-oxojasmonoyl-L-isoleucine + oxidized [NADPH-hemoprotein reductase] + H2O + H+
   note: natural substrates, generic, protein
   ids: MetaCyc RXN-18487
- 12-hydroxyjasmonoyl-L-amino acid 12-hydroxylase (EC 1.14.14.49): (+)-7-epi-12-hydroxyjasmonoyl-L-phenylalanine + reduced [NADPH-hemoprotein reductase] + dioxygen = (+)-7-epi-12-hydroxy-12-oxojasmonoyl-L-phenylalanine + oxidized [NADPH-hemoprotein reductase] + H2O + H+
   note: natural substrates, generic, protein
   ids: MetaCyc RXN-18488
- jasmonoyl-L-amino acid 12-hydroxylase (EC 1.14.14.48): jasmonoyl-L-amino acid + reduced [NADPH-hemoprotein reductase] + dioxygen = 12-hydroxyjasmonoyl-L-amino acid + oxidized [NADPH-hemoprotein reductase] + H2O
   note: natural substrates, generic, protein
   ids: MetaCyc RXN-18489
- 12-hydroxyjasmonoyl-L-amino acid 12-hydroxylase (EC 1.14.14.49): 12-hydroxyjasmonoyl-L-amino acid + reduced [NADPH-hemoprotein reductase] + dioxygen = 12-hydroxy-12-oxojasmonoyl-L-amino acid + oxidized [NADPH-hemoprotein reductase] + H2O + H+
   note: natural substrates, generic, protein
   ids: MetaCyc RXN-18490
- aromatic aldoxime N-monooxygenase (EC 1.14.14.45): (E)-(4-hydroxyphenyl)acetaldehyde oxime + dioxygen + reduced [NADPH-hemoprotein reductase] + glutathione = (Z)-1-(glutathion-S-yl)-N-hydroxy-2-(4-hydroxyphenyl)ethan-1-imine + oxidized [NADPH-hemoprotein reductase] + H2O
   note: natural substrates, generic, protein
   ids: MetaCyc RXN-18758
-  (EC 1.14.14): (2-hydroxyphenyl)acetate + reduced [NADPH-hemoprotein reductase] + dioxygen = homogentisate + oxidized [NADPH-hemoprotein reductase] + H2O
   note: natural substrates, generic, protein
   ids: MetaCyc RXN-18767
- salviol synthase (EC 1.14.14.62): ferruginol + reduced [NADPH-hemoprotein reductase] + dioxygen = salviol + oxidized [NADPH-hemoprotein reductase] + H2O
   note: natural substrates, generic, protein
   ids: MetaCyc RXN-18882
- beta-amyrin 16beta-monooxygenase (EC 1.14.14.63): oleanolate + reduced [NADPH-hemoprotein reductase] + dioxygen = cochalate + oxidized [NADPH-hemoprotein reductase] + H2O
   note: natural substrates, generic, protein
   ids: MetaCyc RXN-18883
- beta-amyrin 6beta-monooxygenase (EC 1.14.14.64): beta-amyrin + reduced [NADPH-hemoprotein reductase] + dioxygen = daturadiol + oxidized [NADPH-hemoprotein reductase] + H2O
   note: natural substrates, generic, protein
   ids: MetaCyc RXN-18884
- sugiol synthase (EC 1.14.14.65): ferruginol + reduced [NADPH-hemoprotein reductase] + dioxygen = sugiol + oxidized [NADPH-hemoprotein reductase] + H2O
   note: natural substrates, generic, protein
   ids: MetaCyc RXN-18901
- sugiol synthase (EC 1.14.14.65): 11-hydroxyferruginol + reduced [NADPH-hemoprotein reductase] + dioxygen = 11-hydroxysugiol + oxidized [NADPH-hemoprotein reductase] + H2O
   note: natural substrates, generic, protein
   ids: MetaCyc RXN-18902
- 11-hydroxysugiol 20-monooxygenase (EC 1.14.14.67): 11-hydroxysugiol + reduced [NADPH-hemoprotein reductase] + dioxygen = 11,20-dihydroxysugiol + oxidized [NADPH-hemoprotein reductase] + H2O
   note: natural substrates, generic, protein
   ids: MetaCyc RXN-18903
- 11-hydroxysugiol 20-monooxygenase (EC 1.14.14.67): 11-hydroxyferruginol + reduced [NADPH-hemoprotein reductase] + dioxygen = 11,20-dihydroxyferruginol + oxidized [NADPH-hemoprotein reductase] + H2O
   note: natural substrates, generic, protein
   ids: MetaCyc RXN-18904
- syn-pimaradiene 3-monooxygenase (EC 1.14.14.68): (-)-9beta-pimara-7,15-diene + reduced [NADPH-hemoprotein reductase] + dioxygen = 9beta-pimara-7,15-diene-3beta-ol + oxidized [NADPH-hemoprotein reductase] + H2O
   note: natural substrates, generic, protein
   ids: MetaCyc RXN-18937
- ent-isokaurene C2/C3-hydroxylase (EC 1.14.14.76): ent-isokaurene + dioxygen + reduced [NADPH-hemoprotein reductase] = ent-isokaurene-2beta,3beta-diol + H2O + oxidized [NADPH-hemoprotein reductase]
   note: natural substrates, generic, protein
   ids: MetaCyc RXN-18939
- ent-cassadiene hydroxylase (EC 1.14.14.69): ent-cassa-12,15-diene + reduced [NADPH-hemoprotein reductase] + dioxygen = ent-3beta-hydroxycassa-12,15-dien-2-one + oxidized [NADPH-hemoprotein reductase] + H2O
   note: natural substrates, generic, protein
   ids: MetaCyc RXN-18943,RXN-19373
- cucurbitadienol 11-hydroxylase (EC 1.14.14.71): cucurbitadienol + reduced [NADPH-hemoprotein reductase] + dioxygen = 11-oxocucurbitadienol + oxidized [NADPH-hemoprotein reductase] + H2O
   note: natural substrates, generic, protein
   ids: MetaCyc RXN-18955
- beta-amyrin 16alpha-hydroxylase (EC 1.14.14.171): beta-amyrin + reduced [NADPH-hemoprotein reductase] + dioxygen = 16alpha-hydroxy-beta-amyrin + oxidized [NADPH-hemoprotein reductase] + H2O
   note: natural substrates, generic, protein
   ids: MetaCyc RXN-18956
- drimenol monooxygenase (EC 1.14.14.72): drimenol + reduced [NADPH-hemoprotein reductase] + dioxygen = drimendiol + oxidized [NADPH-hemoprotein reductase] + H2O
   note: natural substrates, generic, protein
   ids: MetaCyc RXN-19012
-  (EC 1.14.14): ethanol + dioxygen + reduced [NADPH-hemoprotein reductase] = 1,1-ethanediol + H2O + oxidized [NADPH-hemoprotein reductase]
   note: natural substrates, generic, protein
   ids: MetaCyc RXN-19034
- albendazole monooxygenase (sulfoxide-forming) (EC 1.14.14.73): albendazole + dioxygen + reduced [NADPH-hemoprotein reductase] = albendazole S-oxide + H2O + oxidized [NADPH-hemoprotein reductase]
   note: natural substrates, generic, protein
   ids: MetaCyc RXN-19041
- albendazole monooxygenase (hydroxylating) (EC 1.14.14.74): albendazole + dioxygen + reduced [NADPH-hemoprotein reductase] = hydroxyalbendazole + H2O + oxidized [NADPH-hemoprotein reductase]
   note: natural substrates, generic, protein
   ids: MetaCyc RXN-19052
- fenbendazole monooxygenase (4'-hydroxylating) (EC 1.14.14.75): fenbendazole + dioxygen + reduced [NADPH-hemoprotein reductase] = 4'-hydroxyfenbendazole + H2O + oxidized [NADPH-hemoprotein reductase]
   note: natural substrates, generic, protein
   ids: MetaCyc RXN-19053
- albendazole monooxygenase (sulfoxide-forming) (EC 1.14.14.73): fenbendazole + dioxygen + reduced [NADPH-hemoprotein reductase] = fenbendazole S-oxide + H2O + oxidized [NADPH-hemoprotein reductase]
   note: natural substrates, generic, protein
   ids: MetaCyc RXN-19054
-  (EC 1.14.14): 7-hydroxy-3-isocyanochromen-2-one + dioxygen + FADH2 = paerucumarin + H2O + FAD + H+
   note: natural substrates
   ids: MetaCyc RXN-19267
- zealexin A1 synthase (EC 1.14.14.160): (S)-beta-macrocarpene + reduced [NADPH-hemoprotein reductase] + dioxygen = zealexin A1 + oxidized [NADPH-hemoprotein reductase] + H2O + H+
   note: natural substrates, generic, protein
   ids: MetaCyc RXN-19639
- nepetalactol monooxygenase (EC 1.14.14.161): (+)-cis,trans-nepetalactol + dioxygen + reduced [NADPH-hemoprotein reductase] = 7-deoxyloganetate + H2O + oxidized [NADPH-hemoprotein reductase] + H+
   note: natural substrates, generic, protein
   ids: MetaCyc RXN-19643
- flavanone 2-hydroxylase (EC 1.14.14.162): flavanone + reduced [NADPH-hemoprotein reductase] + dioxygen = 2-hydroxyflavanone + oxidized [NADPH-hemoprotein reductase] + H2O
   note: natural substrates, generic, protein
   ids: MetaCyc RXN-19645
- flavonoid 3'-monooxygenase (EC 1.14.14.82): flavone + reduced [NADPH-hemoprotein reductase] + dioxygen = 3'-hydroxyflavone + oxidized [NADPH-hemoprotein reductase] + H2O
   note: natural substrates, generic, protein
   ids: MetaCyc RXN-19654
-  (EC 1.14.14.M29): flavone + reduced [NADPH-hemoprotein reductase] + dioxygen = 5'-hydroxyflavone + oxidized [NADPH-hemoprotein reductase] + H2O
   note: natural substrates, generic, protein
   ids: MetaCyc RXN-19655
- phylloquinone omega-hydroxylase (EC 1.14.14.78): menaquinone-4 + reduced [NADPH-hemoprotein reductase] + dioxygen = omega-carboxymenaquinone-4 + oxidized [NADPH-hemoprotein reductase] + H2O + H+
   note: natural substrates, generic, protein
   ids: MetaCyc RXN-19676
- phylloquinone omega-hydroxylase (EC 1.14.14.78): phylloquinone + reduced [NADPH-hemoprotein reductase] + dioxygen = omega-carboxyphylloquinone + oxidized [NADPH-hemoprotein reductase] + H2O + H+
   note: natural substrates, generic, protein
   ids: MetaCyc RXN-19684
-  (EC 1.14.14.M30): marnerol + dioxygen + reduced [NADPH-hemoprotein reductase] = 23-hydroxymarnerol + oxidized [NADPH-hemoprotein reductase] + H2O
   note: natural substrates, generic, protein
   ids: MetaCyc RXN-19694
-  (EC 1.14.14.M32): beta-amyrin + reduced [NADPH-hemoprotein reductase] + dioxygen = 11-deoxoglycyrrhetinate + oxidized [NADPH-hemoprotein reductase] + H2O
   note: natural substrates, generic, protein
   ids: MetaCyc RXN-19714
-  (EC 1.14.14.M34): fatty acid + dioxygen + reduced [NADPH-hemoprotein reductase] = omega-hydroxy fatty acid + oxidized [NADPH-hemoprotein reductase] + H2O
   note: natural substrates, generic, protein
   ids: MetaCyc RXN-19719
-  (EC 1.14.14): terpendole E + reduced [NADPH-hemoprotein reductase] + dioxygen = terpendole B + oxidized [NADPH-hemoprotein reductase] + H2O + formate + H+
   note: natural substrates, generic, protein
   ids: MetaCyc RXN-19725
-  (EC 1.14.14.M35): stellata-2,6,19-triene + reduced [NADPH-hemoprotein reductase] + dioxygen = stellatate + oxidized [NADPH-hemoprotein reductase] + H2O + H+
   note: natural substrates, generic, protein
   ids: MetaCyc RXN-19730
- germacrene A hydroxylase (EC 1.14.14.95): (+)-germacrene A + dioxygen + reduced [NADPH-hemoprotein reductase] = germacra-1(10),4,11(13)-trien-12-oate + H2O + oxidized [NADPH-hemoprotein reductase] + H+
   note: natural substrates, generic, protein
   ids: MetaCyc RXN-19749
- abieta-7,13-dien-18-ol hydroxylase (EC 1.14.14.145): levopimaradienol + reduced [NADPH-hemoprotein reductase] + dioxygen = levopimarate + oxidized [NADPH-hemoprotein reductase] + H2O + H+
   note: natural substrates, generic, protein
   ids: MetaCyc RXN-19784
- abieta-7,13-dien-18-ol hydroxylase (EC 1.14.14.145): isopimara-7,15-dienol + reduced [NADPH-hemoprotein reductase] + dioxygen = isopimarate + oxidized [NADPH-hemoprotein reductase] + H2O + H+
   note: natural substrates, generic, protein
   ids: MetaCyc RXN-19785
- abieta-7,13-dien-18-ol hydroxylase (EC 1.14.14.145): dehydroabietadienol + reduced [NADPH-hemoprotein reductase] + dioxygen = dehydroabietate + oxidized [NADPH-hemoprotein reductase] + H2O + H+
   note: natural substrates, generic, protein
   ids: MetaCyc RXN-19786
-  (EC 1.14.14.M49): (+)-valencene + reduced [NADPH-hemoprotein reductase] + dioxygen = (+)-nootkatone + oxidized [NADPH-hemoprotein reductase] + H2O
   note: natural substrates, generic, protein
   ids: MetaCyc RXN-19789
-  (EC 1.14.14): 30-oxoobtusifoliol + dioxygen + reduced [NADPH-hemoprotein reductase] = 4alpha-methyl-5alpha-ergosta-8,14,24(28)-trien-3beta-ol + formate + H2O + oxidized [NADPH-hemoprotein reductase] + H+
   note: natural substrates, generic, protein
   ids: MetaCyc RXN-19833
-  (EC 1.14.14.M36): (E)-(indol-3-yl)acetaldehyde oxime + dioxygen + reduced [NADPH-hemoprotein reductase] = dehydro(indole-3-yl)acetonitrile + H2O + oxidized [NADPH-hemoprotein reductase]
   note: natural substrates, generic, protein
   ids: MetaCyc RXN-19835
- fraxetin 5-hydroxylase (EC 1.14.14.164): fraxetin + reduced [NADPH-hemoprotein reductase] + dioxygen = sideretin (reduced form) + oxidized [NADPH-hemoprotein reductase] + H2O
   note: natural substrates, generic, protein
   ids: MetaCyc RXN-20026
- fraxetin 5-hydroxylase (EC 1.14.14.164): xanthotoxin + reduced [NADPH-hemoprotein reductase] + dioxygen = 5-hydroxyxanthotoxin + oxidized [NADPH-hemoprotein reductase] + H2O
   note: natural substrates, generic, protein
   ids: MetaCyc RXN-20028
-  (EC 1.14.14.M40): (E)-(indol-3-yl)acetaldehyde oxime + dioxygen + reduced [NADPH-hemoprotein reductase] = 2-hydroxy-2-(1H-indol-3-yl)acetonitrile + H2O + oxidized [NADPH-hemoprotein reductase]
   note: natural substrates, generic, protein
   ids: MetaCyc RXN-20041